Mu Opioid Receptor Agonism
Key event 1425, AOP-Wiki

Level of organisation: Molecular
Downstream events: Release of G Proteins

Part of:
- Mu Opioid Receptor Agonism leading to Analgesia via K Channel Opening (AOP 233, as molecular initiating event)
- Mu Opioid Receptor Agonism leading to Analgesia via Ca Channel Inhibition (AOP 234, as molecular initiating event)